adenosine ribonucleotides de novo biosynthesis (MetaCyc pathway)

3 reactions in ModelSEED biochemistry, ordered through shared intermediates.

1. ATP + AMP <=> 2 ADP
  ATP:AMP phosphotransferase, rxn00097; EC 2.7.4.3; dG'0 -0.4 +/- 0.3 kcal/mol (openTECR)
2. GTP + L-Aspartate + IMP <=> Phosphate + GDP + 2 H+ + Adenylosuccinate
  IMP:L-aspartate ligase (GDP-forming), rxn00838; EC 6.3.4.4; dG'0 -0.7 +/- 0.0 kcal/mol (openTECR)
3. Adenylosuccinate <=> AMP + Fumarate
  N6-(1,2-dicarboxyethyl)AMP AMP-lyase (fumarate-forming), rxn00800; EC 4.3.2.2; dG'0 3.0 +/- 0.2 kcal/mol (openTECR)

Classes: Purine Riboucleotide De Novo Biosynthesis; Purine Nucleotide De Novo Biosynthesis; Purine Nucleotide Salvage; Purine Nucleotide Biosynthesis; Nucleoside and Nucleotide Biosynthesis

Contained in: superpathway of adenosine nucleotides de novo biosynthesis I; superpathway of adenosine nucleotides de novo biosynthesis II; superpathway of purine nucleotide salvage; superpathway of purine nucleotides de novo biosynthesis I; superpathway of purine nucleotides de novo biosynthesis II; superpathway of histidine, purine, and pyrimidine biosynthesis